A lipid-related gene of Macaca mulatta (LIPID MAPS Proteome Database).

EC Number: 3.3.1.1
Catalytic Activity: S-adenosyl-L-homocysteine + H(2)O = L- homocysteine + adenosine.
Cofactor: Note=Binds 1 NAD per subunit.;
Pathway: Amino-acid biosynthesis; L-homocysteine biosynthesis; L- homocysteine from S-adenosyl-L-homocysteine: step 1/1.
Similarity: Belongs to the adenosylhomocysteinase family.
KEGG pathways: Cysteine and methionine metabolism; Metabolic pathways
GO process: mRNA polyadenylation (IEA); one-carbon metabolic process (IEA); positive regulation of sodium ion transport (IEA); protein export from nucleus (IEA); regulation of anion transport (IEA); regulation of ion transmembrane transporter activity (IEA); regulation of mRNA 3'-end processing (IEA)
GO component: extracellular vesicular exosome (IEA); Fadenosylhomocysteinase activity (IEA)
Domains: Adenosylhomocysteinase; NAD(P)-binding domain; S-adenosyl-L-homocysteine hydrolase, NAD binding domain; S-adenosyl-L-homocysteine hydrolase, conserved site

Together, these records describe AHCYL1, adenosylhomocysteinase-like 1 (Macaca mulatta).